A lipid-related gene of Homo sapiens (LIPID MAPS Proteome Database).

EC Number: 3.1.4.12
Summary: The protein encoded by this gene is a lysosomal acid sphingomyelinase that converts sphingomyelin to ceramide. The encoded protein also has phospholipase C activity. Defects in this gene are a cause of Niemann-Pick disease type A (NPA) and Niemann-Pick disease type B (NPB). Multiple transcript variants encoding different isoforms have been identified. [provided by RefSeq, Jul 2010]
Catalytic Activity: Sphingomyelin + H(2)O = N-acylsphingosine + phosphocholine.
Disease: Niemann-Pick disease A (NPDA) [MIM
Disease: Niemann-Pick disease B (NPDB) [MIM
Function: Converts sphingomyelin to ceramide. Also has phospholipase C activities toward 1,2-diacylglycerolphosphocholine and 1,2-diacylglycerolphosphoglycerol. Isoform 2 and isoform 3 have lost catalytic activity.
Similarity: Belongs to the acid sphingomyelinase family.
Similarity: Contains 1 saposin B-type domain.
Subcellular Location: Lysosome.
Subunit: Monomer.
KEGG pathways: Lysosome
BioCyc pathways: sphingomyelin metabolism
Reactome pathways: Glycosphingolipid metabolism
GO function: hydrolase activity, acting on glycosyl bonds (IEA); sphingomyelin phosphodiesterase activity (TAS)
GO process: cell death (IEA); ceramide biosynthetic process (IMP); glycosphingolipid metabolic process (TAS); negative regulation of MAP kinase activity (IMP); nervous system development (TAS); positive regulation of apoptotic process (IEA); positive regulation of protein dephosphorylation (IMP); response to cocaine (IEA); response to drug (IEA); signal transduction (TAS); small molecule metabolic process (TAS); sphingolipid metabolic process (TAS); sphingomyelin catabolic process (IEA); sphingomyelin metabolic process (TAS); termination of signal transduction (IMP)
GO component: extracellular space (IEA); extracellular vesicular exosome (IDA); lamellar body (IEA); lysosomal lumen (TAS)
Domains: Calcineurin-like phosphoesterase domain, apaH type; Metallo-dependent phosphatase-like; Saposin B; Saposin-like; Sphingomyelin phosphodiesterase

This is SMPD1, sphingomyelin phosphodiesterase 1, acid lysosomal (Homo sapiens).